TCF4: pathway-derived functional interactions
Reactome functional interaction network. Organism: Homo sapiens.

TCF4 inhibits (-) and is acted on by [activation, inhibition] AR.
TCF4 is acted on by [expression control] HOXB13.
TCF4 is functionally linked, without direction, to [same complex, shared input] CTNNB1, TBL1X, TBL1XR1.
TCF4 is functionally linked, without direction, to [same complex] HDAC1, TLE1.